Relations of Homo sapiens SLC25A51 in Comparative Toxicogenomics Database, through Pathway Commons
Gene-to-gene relations here were derived automatically, often by joining two papers through a shared chemical. They need not mean that one gene acts on the other.

SLC25A51 has its expression controlled by NOG [PMID 27188386].
SLC25A51 is affected by 2-palmitoylglycerol [PMID 37199045]; CGP 52608 [PMID 28238834]; Resveratrol [PMID 23557933]; Zinc deficiency [PMID 18593933]; aflatoxin B1 [PMID 21641981]; atrazine [PMID 22378314]; benzo[a]pyrene [PMID 26238291]; carbamazepine [PMID 25979313]; chloropicrin [PMID 26352163, 28476498]; copper(II) sulfate [PMID 19549813]; crocidolite asbestos [PMID 29523930]; cyclosporin A [PMID 25562108]; disodium selenite [PMID 24383545]; diuron [PMID 21551480, 35967413]; dorsomorphin [PMID 27188386]; doxorubicin [PMID 29803840]; folic acid [PMID 21867686]; hydrogen peroxide [PMID 18951874, 21179406]; methylmercury chloride [PMID 28001369]; paracetamol [PMID 25704631]; potassium chromate [PMID 22714537]; temozolomide [PMID 31758290]; valproic acid [PMID 23179753, 26272509, 27188386, 28001369, 29154799].
SLC25A51 is in a complex with RORA.